Selenoamino acid metabolism in Homo sapiens
Subsystem of Recon3D, a genome-scale metabolic model of Homo sapiens, version 3.01. It holds 22 reactions and 27 genes.

reaction | equation | compartment | EC | gene rule | PMID
Se-Adenosylselenohomocysteine Hydrolase | H2O + Se-Adenosylselenohomocysteine -> Adenosine + Selenohomocysteine | cytosol | 3.3.1.1 | AHCYL2 or AHCY or AHCYL1 or AHCYL1 | -
Selanocystathionine Beta-Synthase | L-Serine + Selenohomocysteine -> H2O + Selenocystathionine | cytosol | 4.2.1.22 | CBS | 6461656
Selanocystathionine G-Lyase | H2O + Selenocystathionine -> Ammonium + 2-Oxobutanoate + Selenocysteine | cytosol | 4.4.1.1 | CTH or CTH | 6461656
Cystathionine Gamma-Lyase | H2O + Selenomethionine <-> Ammonium + 2-Oxobutanoate + Methaneselenol | cytosol | 4.4.1.1 | CTH | -
Selenocysteine Lyase | 1,4-Dithiothreitol + Selenocysteine -> H+ + L-Alanine + Trans-1,2-Dithiane-4,5-Diol + Selenide | cytosol | 4.4.1.16 | SCLY | 10692412
Selenophosphate Synthase | H2O + ATP + Selenide -> Orthophosphate + AMP + Selenophosphate | cytosol | 2.7.9.3 | SEPHS1 or SEPHS2 | 6461656, 8811175
Hydrogen Selenide:NADP+ Oxidoreductase | 4 H+ + 3 NADPH + Selenite <-> 3 H2O + 3 NADP+ + Selenide | cytosol | 1.8.1.9 | TXNRD2 or TXNRD3 or TXNRD1 | -
Selenocysteine Lyase | Pyridoxine 5-Phosphate + Selenocysteine -> H+ + L-Alanine + Pyridoxal 5-Phosphate + Selenide | cytosol | - | SCLY | 1483038
S-Adenosyl-L-Methionine:Thiol S-Methyltransferase | H+ + S-Adenosyl-L-Homocysteine + Se-Methyl-L-Selenocysteine <-> S-Adenosyl-L-Methionine + Selenocysteine | cytosol | 2.1.1.9 | - | -
Se-Adenosyl-Seleno-L-Homocysteine Nuclear Transport | Se-Adenosylselenohomocysteine [cytosol] <-> Se-Adenosylselenohomocysteine [nucleus] | several | - | - | -
Selenate Adenylyltransferase | H+ + ATP + Selenate -> Diphosphate + Adenylylselenate | cytosol | 2.7.7.4 | PAPSS1 or PAPSS2 | 10679223
Adenylyl-Selenate Kinase | ATP + Adenylylselenate -> H+ + ADP + 3-Phosphoadenylylselenate | cytosol | 2.7.1.25 | PAPSS1 or PAPSS2 | 10679223
HMR_7130 | NADPH + 3-Phosphoadenylylselenate -> H+ + NADP+ + Adenosine 3,5-Bismonophosphate + Selenite | cytosol | 3.1.1.4 | - | -
Selenomethionine Adenosyltransferase | H2O + ATP + Selenomethionine -> Orthophosphate + Diphosphate + Se-Adenosylselenomethionine | cytosol | 2.5.1.6 | MAT1A or (MAT2B and MAT2A) or (MAT2B and MAT2A) | -
Se-Adenosyl-Seleno-L-Methionine Nuclear Transport | Se-Adenosylselenomethionine [cytosol] <-> Se-Adenosylselenomethionine [nucleus] | several | - | - | -
DNA (Cytosine-5-)-Methyltransferase, Nucleus | DNA + Se-Adenosylselenomethionine -> H+ + DNA 5-Methylcytosine + Se-Adenosylselenohomocysteine | nucleus | 2.1.1.37 | TRDMT1 or DNMT3A or TRDMT1 or TRDMT1 or DNMT3A or DNMT3B or TRDMT1 or DNMT3B or DNMT3B or DNMT3A or DNMT1 or TRDMT1 or DNMT3B or DNMT3A or TRDMT1 | -
Flavin-Containing Monooxygenase | Oxygen + H+ + NADPH + Selenomethionine -> H2O + NADP+ + Selenomethionine Se-Oxide | cytosol | 1.14.13.8 | - | -
Methionine Synthase | 5-Methyltetrahydrofolate + Selenohomocysteine -> H+ + 5,6,7,8-Tetrahydrofolate + Selenomethionine | nucleus | 2.1.1.13 | - | -
Methionine Synthase | 5-Methyltetrahydrofolate + Selenohomocysteine -> H+ + Selenomethionine + 5,6,7,8-Tetrahydrofolate | endoplasmic reticulum | 2.1.1.13 | - | -
Flavin-Containing Monooxygenase | Oxygen + H+ + NADPH + Selenomethionine -> H2O + NADP+ + Selenomethionine Se-Oxide | endoplasmic reticulum | 1.14.13.8 | FMO4 or FMO3 or FMO5 or FMO1 or FMO2 | -
Se-Methyl-L-Selenocysteine Methaneselenol-Lyase (Deaminating, Pyruvate-Forming) | H2O + Se-Methyl-L-Selenocysteine -> Ammonium + Pyruvate + Methaneselenol | cytosol | 4.4.1.16 | SCLY | -
Selenomethionine:tRNAmet Ligase (AMP-Forming) | ATP + Selenomethionine + TRNA(Met) -> AMP + Diphosphate + Selenomethionyl-tRNA(Met) | cytosol | 6.1.1.10 | MARS1 or MARS2 | -

Genes: PAPSS1, PAPSS2, TRDMT1, DNMT3A, DNMT3B, DNMT1, AHCYL2, AHCY, AHCYL1, SCLY, CTH, CBS, MAT1A, MAT2B, MAT2A, SEPHS1, SEPHS2, FMO4, FMO3, FMO5, FMO1, FMO2, TXNRD2, TXNRD3, TXNRD1, MARS1, MARS2